Purine catabolism in an organism that the file does not name
Subsystem of Published model iCR744, a genome-scale metabolic model of an organism that the file does not name. It holds 1 reaction and 1 gene.
The model file names no subsystems; reactions are grouped by the subsystem or pathway that their identifiers have in BiGG, VMH, KEGG or MetaCyc, so a group may be only a fragment of its pathway.

- alltt + h2o => urdglyc + urea in the cytoplasm. allantoicase, encoded by Rfer_0158.